Transcription factor: IKZF1 (IKAROS family zinc finger 1)
Species: Homo sapiens
Database: CollecTRI
Content: signed transcription factor to target gene interactions collected from curated and text-mined resources

Activated targets (20):
- CD3D (CD3 delta subunit of T-cell receptor complex): ExTRI, NTNU curated; PMID 1439790
- DNTT (DNA nucleotidylexotransferase): ExTRI, NTNU curated; PMID 11459831, 18223295, 1922043, 7935426, 8887642
- FAAH (fatty acid amide hydrolase): ExTRI, NTNU curated; PMID 15606754
- FGFR4 (fibroblast growth factor receptor 4): ExTRI, NTNU curated, TRRUST; PMID 11981041, 12169442, 12937159
- FLT3 (fms related receptor tyrosine kinase 3): GEREDB; PMID 15032574
- GATA3 (GATA binding protein 3): ExTRI, GEREDB, NTNU curated; PMID 18941217, 19124715
- GHRH (growth hormone releasing hormone): ExTRI, GEREDB, NTNU curated; PMID 16467156
- IFNG (interferon gamma): CytReg, ExTRI, GEREDB, NTNU curated; PMID 19828627, 19923223
- IL10 (interleukin 10): CytReg, ExTRI, GEREDB, NTNU curated; PMID 19828627
- IL21 (interleukin 21): CytReg; PMID 25194055
- IL22 (interleukin 22): CytReg; PMID 25194055
- IL4 (interleukin 4): CytReg; PMID 19828627
- LDLR (low density lipoprotein receptor): ExTRI, NTNU curated; PMID 18483254
- LEP (leptin): ExTRI, NTNU curated; PMID 12799380
- LNPEP (leucyl and cystinyl aminopeptidase): ExTRI, GEREDB, NTNU curated, SIGNOR; PMID 11798181, 15894523, 16364975
- OPRD1 (opioid receptor delta 1): ExTRI, NTNU curated; PMID 11823468, 12431989
- PENK (proenkephalin): GEREDB; PMID 17504264
- PRL (prolactin): ExTRI, GEREDB, NTNU curated; PMID 15618287
- SNAI1 (snail family transcriptional repressor 1): ExTRI, NTNU curated; PMID 22859015
- TNF (tumor necrosis factor): CytReg; PMID 19828627

Repressed targets (15):
- BCL2L1 (BCL2 like 1): ExTRI, NTNU curated; PMID 16873443
- GABRG2 (gamma-aminobutyric acid type A receptor subunit gamma2): ExTRI, NTNU curated; PMID 19414557
- GH1 (growth hormone 1): ExTRI, NTNU curated; PMID 15618287
- HBG1 (hemoglobin subunit gamma 1): ExTRI, GEREDB, NTNU curated; PMID 19114560
- HES1 (hes family bHLH transcription factor 1): ExTRI, NTNU curated; PMID 16354692, 18852286, 23990620
- IGLL1 (immunoglobulin lambda like polypeptide 1): ExTRI, NTNU curated; PMID 11387214, 17363301
- IL13 (interleukin 13): CytReg; PMID 19828627
- IL2 (interleukin 2): CytReg, ExTRI, NTNU curated; PMID 17148585, 18025173, 19828627, 22684523, 24328678
- MYC (MYC proto-oncogene, bHLH transcription factor): ExTRI, NTNU curated; PMID 20566697
- NOS2 (nitric oxide synthase 2): ExTRI, NTNU curated; PMID 18818879
- NOTCH1 (notch receptor 1): ExTRI, GEREDB, NTNU curated; PMID 18852286, 18941217, 21093322
- NPR1 (natriuretic peptide receptor 1): ExTRI, GEREDB, NTNU curated; PMID 12095686, 16517010
- OSR1 (odd-skipped related transcription factor 1): ExTRI, NTNU curated; PMID 18804520
- PTCRA (pre T cell antigen receptor alpha): ExTRI, NTNU curated; PMID 18032925
- STAT1 (signal transducer and activator of transcription 1): ExTRI, NTNU curated; PMID 19124715

Targets with no sign in the literature, counted as activated by default (17):
- IL7R (interleukin 7 receptor): GEREDB; PMID 15032574
- CD4 (CD4 molecule): ExTRI, NTNU curated; PMID 18287091
- SELL (selectin L): GEREDB; PMID 11310856
- RUNX1 (RUNX family transcription factor 1): GEREDB; PMID 18941217
- PECAM1 (platelet and endothelial cell adhesion molecule 1): ExTRI, NTNU curated; PMID 8955189
- TBX21 (T-box transcription factor 21): ExTRI, NTNU curated; PMID 19923223
- GZMB (granzyme B): ExTRI, NTNU curated; PMID 9857074
- VIPR1 (vasoactive intestinal peptide receptor 1): ExTRI, NTNU curated; PMID 11812772
- INPP5D (inositol polyphosphate-5-phosphatase D): ExTRI, NTNU curated; PMID 20602434
- KIT (KIT proto-oncogene, receptor tyrosine kinase): GEREDB; PMID 15032574
- GATA2 (GATA binding protein 2): ExTRI, NTNU curated; PMID 19114560
- IFNLR1 (interferon lambda receptor 1): ExTRI, NTNU curated; PMID 20372826
- VPREB1 (V-set pre-B cell surrogate light chain 1): ExTRI, NTNU curated; PMID 1922043
- SPI1 (Spi-1 proto-oncogene): ExTRI, GEREDB, NTNU curated; PMID 19818654, 20207529, 22231443
- IKZF3 (IKAROS family zinc finger 3): ExTRI, HTRI, NTNU curated; PMID 17383641
- SGCG (sarcoglycan gamma): NTNU curated; PMID 12937159
- DTX1 (deltex E3 ubiquitin ligase 1): ExTRI, GEREDB, NTNU curated; PMID 18941217
